Binding to plastoquinone B site leading to decreased population growth rate via photosystem II inhibition
Adverse outcome pathway 567, AOP-Wiki. Short name: Qb protein binding leading to decrease, population growth via PSII inhibition

Abstract:
Photosystem II (PSII) is essential for photosynthesis in primary producers, facilitating the primary photochemical reaction to oxidize water and drive the production of ATP and NADPH. A critical interaction within PSII occurs at the plastoquinone B (QB) site on the D1 protein, where electron transfer from QA to QB ensures the continuity of photosynthetic electron flow and energy transduction. PSII-inhibitors can competitively bind to this QB site, blocking electron flow and suppressing the production of ATP and NADPH in chloroplasts. This disruption constrains downstream processes at different biological levels and consequently result in growth inhibition. PSII inhibitors are frequently detected in surface and ground waters, especially in agricultural regions. Their prolonged mobility results in chronic exposure of non-target organisms, particularly primary producers such as algae, aquatic macrophytes, and terrestrial plants that share conserved QB binding sites with target weeds. To improve mechanistic understanding and strengthen ecological risk assessment of PSII-inhibitor, such as herbicides, AOP #567 was developed. This AOP delineates a linear cascade of key events, beginning with the binding of PSII inhibitors to the QB site on the D1 protein, leading through successive reductions in PSII efficiency, photosynthesis, mitochondrial OXPHOS, and ATP production, and culminating in decreased growth rates of primary producer populations. By systematically linking molecular interactions to population-level outcomes, AOP #567 provides a transparent and biologically plausible framework to assess the environmental hazards posed by PSII inhibitors.

Events in order:
1. Molecular initiating event: Binding of plastoquinone B (QB) within D1 protein of Photosystem II [molecular level]
2. Key event: Decrease, Photosystem II efficiency [cellular level]
3. Key event: Decrease, Photosynthesis [cellular level]
4. Key event: Decreased, mitochondrial oxidative phosphorylation [cellular level]
5. Key event: Decrease, ATP production [cellular level]
6. Adverse outcome: Decrease, Growth [individual level]
7. Adverse outcome: Decrease, Population growth rate [population level]

Causal links:
- Binding of plastoquinone B (QB) within D1 protein of Photosystem II leads to Decrease, Photosystem II efficiency (adjacent, evidence high, quantitative understanding low)
- Decrease, Photosystem II efficiency leads to Decrease, Photosynthesis (adjacent, evidence high, quantitative understanding high)
- Decrease, Photosynthesis leads to Decreased, mitochondrial oxidative phosphorylation (adjacent, evidence moderate, quantitative understanding moderate)
- Decreased, mitochondrial oxidative phosphorylation leads to Decrease, ATP production (adjacent, evidence high, quantitative understanding high)
- Decrease, ATP production leads to Decrease, Growth (adjacent, evidence high, quantitative understanding moderate)
- Decrease, Growth leads to Decrease, Population growth rate (adjacent, evidence high, quantitative understanding low)

Prototypical stressors: Diuron (CAS 330-54-1); atrazine (CAS 1912-24-9); Metribuzin (CAS 21087-64-9); Chlorotoluron (CAS 15545-48-9)

Taxa (evidence): Lemna minor (high), Arabidopsis thaliana (high), Chlamydomonas reinhardtii (high)
Life stages: All life stages (high)
Sex: Unspecific (high)

Background:
Photosynthesis is the fundamental biological process to convert solar energy into chemical energy and stored as carbohydrates in plants, algae, and cyanobacteria. It aids energy needs of both terrestrial and aquatic ecosystems. Being at the centre of the photosynthesis, photosystem II (PSII) performs the most important photochemical reaction through light capture resulting in oxidation of the water molecules releasing oxygen, protons and electrons (Chen et al., 2007). Such electrons are then passed on through the photosynthetic electron transport pathway, and eventually to the generation of ATP and NADPH. In a situation within the PSII complex, a momentous interaction that is in place is the plastoquinone B (QB) interaction capsule with the D1 protein, a pivotal location which receives electrons at the plastoquinone A (QA) (Ohad and Hirschberg, 1992). This is an essential electron transfer between QA and QB which is essential to the constancy of electron flow and energy transduction in photosynthesis (Vermaas, Renger and Arntzen, 1984). The binding site of the QB is common among herbicidal molecular targets because it is the key protein to electron transport (Fuerst and Michael, 1991).
PSII-inhibiting herbicides exert their phytotoxic effects by competitively binding to the QB site on the D1 protein. This binding disrupts the natural electron flow between QA and QB that stops electron flow in photosynthesis apparatus. This blockade direct suppressed the production of ATP and NADPH in chloroplast, which has serious impact on the followed metabolic process, such as such as carbon fixation and carbohydrate synthesis (Wilkinson et al., 2015). Reduced amount of generated carbohydrates output results in shorter amount of photosynthate to serve as mitochondrial oxidative phosphorylation (OXPHOS) substrate and consequently less ATP formation via the respiratory pathway (Hanson et al., 2023). At the whole-plant scale, about 50 percent of carbon dioxide fixed through photosynthesis is usually respired (Amthor and Baldocchi, 2001). Thus, constriction of carbon assimilation achieved by PSII inhibitors magnifies the cellular energy deficiency by restraining not only photosynthetic but as well as respiratory ATP synthesis. This deconvoluted energy deficiency is the root cause of metabolism malfunction and major reduction of growth in PSII-stressed plants.
Although useful as agricultural compounds, PSII inhibitors have elicited extreme environmental concerns considering how chemically stable they are, moderately water soluble, and resistance to breakdown and movement throughout the ecosystem (Brock, Lahr and Van den Brink, 2000). These chemicals are often found in surface and ground water, especially in agriculture areas as it is introduced through run off and leaching. Their prolonged environmental persistence and mobility mean that they can affect non-target organisms in aquatic and terrestrial habitats long after application. Primary producers, such as algae, aquatic macrophytes and terrestrial plants, are particularly susceptible to PSII herbicides, since they contain highly conserved QB binding sites the same as the targeted weed species. Even low environmentally relevant concentrations can negatively affect photosynthetic efficiency, growth rates and normal primary productivity (Oettmeier, 1999). These effects may cascade through ecosystems and change species composition, community structures, and stability and functioning of whole ecosystems. To improve mechanistic insight and risk assessment of herbicides that inhibit photosystem II, AOP#567 (Binding of plastoquinone B causing a lowered population growth rate through a reduced population photosystem II efficiency) was developed to illustrate how the binding of PSII inhibitor to the QB site of the D1 protein interferes with photosynthetic electron transport and leads to a decreased growth rate of populations on primary producers.

Development strategy:
The development of AOP 567 followed the guidance outlined in the OECD Users’ Handbook Supplement to the Guidance Document for Developing and Assessing AOPs (OECD, 2018). The pathway was constructed using a structured, evidence-based, and transparent process integrating systematic literature review, expert consultation, and formal weight-of-evidence (WoE) evaluation consistent with modified Bradford Hill considerations.
3.1 Problem Formulation and AOP Scoping
The AOP was initiated based on the well-characterised mode of action of PSII-inhibiting chemicals that interact with the Q_B binding niche of the D1 protein. The molecular initiating event (MIE) was defined as interference at the QB site within PSII. Downstream key events (KEs) were sequentially identified based on established biological continuity: decreased PSII efficiency, reduced photosynthesis, impaired mitochondrial oxidative phosphorylation (OXPHOS), decreased ATP production, and reduced population growth rate. These relationships correspond to KER#3556, KER#2333, KER#3557, KER#3558, and KER#3559.
3.2 Systematic Literature Identification and Screening
A tiered and reproducible literature screening pipeline was applied. The AOP-helpFinder (v3.0) was used to screen bibliographic datasets for stressor–event and event–event relationships. Swift-Reviewer (Version 1.43.1063) was subsequently used to refine the evidence corpus through structured tagging, relevance scoring, and confidence ranking. This combined approach ensured traceability and reproducibility in evidence selection while reducing manual bias.
3.3 Weight-of-Evidence Evaluation
The data extraction and assessment were done according to a weight-of-evidence (WOE) methodology in resonance to the modified Bradford Hill requirements (Becker et al., 2015; Collier et al., 2016). In particular, each key event relationship (KER) was evaluated by: (3) Essentiality of individual key events (KEs); (2) biological plausibility in that it is based on known photosynthetic and bioenergetic principles; (3) empirical evidence such as the dose response, temporality, and occurrence of effects.

Regulatory relevance (Decrease, Growth):
Growth is a regulatory relevant chronic toxicity endpoint for almost all organisms. Multiple OECD test guidelines have included growth either as a main endpoint of concern, or as an additional endpoint to be considered in the toxicity assessments. Relevant test guidelines include, but not only limited to:
-Test No. 201: Freshwater Alga and Cyanobacteria, Growth Inhibition Test
-Test No. 208: Terrestrial Plant Test: Seedling Emergence and Seedling Growth Test
-Test No. 211: Daphnia magna Reproduction Test
-Test No. 212: Fish, Short-term Toxicity Test on Embryo and Sac-Fry Stages
-Test No. 215: Fish, Juvenile Growth Test
-Test No. 221: Lemna sp. Growth Inhibition Test
-Test No. 228: Determination of Developmental Toxicity to Dipteran Dung Flies (Scathophaga stercoraria L. (Scathophagidae), Musca autumnalis De Geer (Muscidae))
-Test No. 241: The Larval Amphibian Growth and Development Assay (LAGDA)
-Test No. 407: Repeated Dose 28-day Oral Toxicity Study in Rodents
-Test No. 408: Repeated Dose 90-Day Oral Toxicity Study in Rodents
-Test No. 416: Two-Generation Reproduction Toxicity
-Test No. 422: Combined Repeated Dose Toxicity Study with the Reproduction/Developmental Toxicity Screening Test
-Test No. 443: Extended One-Generation Reproductive Toxicity Study
-Test No. 453: Combined Chronic Toxicity/Carcinogenicity Studies

Regulatory relevance (Decrease, Population growth rate):
Maintenance of sustainable fish and wildlife populations (i.e., adequate to ensure long-term delivery of valued ecosystem services) is a widely accepted regulatory goal upon which risk assessments and risk management decisions are based.

Overall assessment:
The present AOPdescribes the potential causal events initiated by the binding of photosystem II (PSII) inhibitors to the plastoquinone B (QB) site of the D1 protein within the PSII complex (MIE, event 1975), leading to a decrease in population growth rate in primary producers (adverse outcome, event 2181) via a cascade of intermediate key events (KEs), including inhibition of PSII electron transport (event 1976), decrease in PSII efficiency (event 1977), and ultimately, decrease in growth rate (event 2031). The Table 1 provides a summary of the KEs that constitute the AOP and the representative methods for measurement of each KE.
The MIE constitutes the competitive binding of PSII inhibitors to the QB site, which disrupts the transfer of electrons between QA and QB. This blockage has a direct inhibitory impact on the functioning of the PSII complex and causes the first downstream KE: the inhibition of PSII efficiency, which is typically reported as Fv/Fm ratio or ΦPSII. The lower PSII efficiency is an indication of reduced energy conversion in the light-dependent components of photosynthesis. As a logical physiological consequence, this leads to a decrease in carbon fixation and the availability of ATP and NADPH, both of which are essential for cellular growth. here is a consequent decrease in the rate of organismal growth, particularly on the taxa that grows fast like phytoplankton and aquatic plants.
This series of KEs represents the minimal essential path of causally linked events required to describe how a molecular-level interaction with a chemical stressor produces an ecologically relevant adverse outcome. Each KE and its connection to the adjacent events are evidenced by the mechanistic and empirical evidence, dose-response relationships, as well as taxonomic concordance, as it is elaborated in the section “Summary of scientific evidence assessment” below. Although the subsequent secondary effects, such as oxidative stress and thylakoid membrane damage, also can happen after the PSII disruption, they do not constitute a necessary part of this AOP but rather play a modifying role. The mechanisms of the reactions discussed are very well conserved and the events are consequently found in very wide range of photosynthetic organisms i.e. algae, cyanobacteria, and aquatic vascular plants. This linear AOP can be included in a network of herbicide-related inhibition of photosynthesis and downstream effects at the population level that can occur across primary producers.
Table 1. Summary of key events in AOP #567 and related measurement methods Event ID Description Measurement Methods Reference 2307 Binding of PSII inhibitors to plastoquinone B QSAR, molecular docking studies, radioligand binding, fluorescence-based assays, surface plasmon resonance, isothermal titration calorimetry, resistance mutant test. (Arnaud et al., 1994; Battaglino et al., 2021b; Broser et al., 2011b; Giardi and Pace, 2006; Piletska et al., 2006; Sundby et al., 1993; Tischer and Strotmann, 1977; Zimmermann et al., 2006) 1862 Decrease, photosystem II efficiency Chlorophyll fluorescence analysis (Fv/Fm ratio), oxygen evolution rates, PAM fluorometry, modulated fluorometry, D1 protein degradation assays (Alfonso et al., 1996b; DELIEU and WALKER, 1981; Maxwell and Johnson, 2000b; Xia et al., 2023) 1442 Decrease, photosynthesis Carbon fixation rates (14C uptake), oxygen production, infrared gas analysis (CO2 uptake), measurement of Rubisco activity, O2 evolution (Grant and Howard, 1980; Lilley and Walker, 1974; Milligan et al., 2015; Sales et al., 2020; van Gorkom and Gast, 1996; Xie et al., 2019) 1545 Decrease, mitochondrial OXPHOS Respirometry, ATP synthesis rates, enzyme activity assays for complexes I-IV, mitochondrial membrane potential assays, blue-native PAGE (Coulson et al., 2024; Djafarzadeh and Jakob, 2017; Hitchins et al., 2001; Lundin et al., 1976; Xie et al., 2019; Yan and Forster, 2009) 1472 Decrease, ATP production Luciferase-based ATP assays, enzymatic assays for ATP synthase, NMR spectroscopy, high-performance liquid chromatography (HPLC) (Allakhverdiev et al., 2005; Coulson et al., 2024; Hitchins et al., 2001; Juarez-Facio et al., 2021) 1521 Decrease, Growth Biomass measurements, frond number counts, cell size analysis, shoot/root length, specific growth rate in culture, optical density Negri et al. (2015); Nestler et al. (2012); Xie et al. (2019) 360 Decrease, population growth rate Growth rate calculations from biomass or cell count, specific growth rate in cultures, flow cytometry for cell cycle analysis, optical density measurements (Peniuk et al., 2016; RICHARD, 1971; Xie et al., 2025; Xie et al., 2019). OECD guidelines

Domain of applicability:
Taxonomic Applicability
Since the MIE (binding of an inhibitor to the QB site of the D1 protein) targets one of the most highly conserved components of the photosynthetic apparatus across taxa, AOP 567 is broadly applicable to all oxygenic photosynthetic organisms that contain Photosystem II (PSII), which included photosynthetic primary producers of many different taxonomic groups. The underlying mechanism, PSII inhibitor binding to D1 QB site, is conserved across these groups. Sensitivity differences reflect physiological traits (e.g., pigment composition, repair rates, metabolic flexibility) rather than differences in molecular target presence. Heterotrophic organisms lacking PSII are not directly affected, though they may experience indirect impacts through reduced primary productivity. For regulatory purposes, a representative set of test species (e.g., green alga, cyanobacterium, diatom, aquatic plant) can adequately capture the taxonomic domain of applicability for this AOP.
Higher plants (aquatic angiosperms). Aquatic vascular plants such as seagrasses (Halophila ovalis, Zostera muelleri) and freshwater macrophytes (e.g., Lemna gibba, Myriophyllum spicatum) rely on PSII for photosynthesis and are highly sensitive to PSII herbicides. In seagrasses, diuron or atrazine at 1–10 µg/L can cause ~50% inhibition of PSII yield within 72 h, with chronic exposures leading to growth and survival impacts. Laboratory tests with Lemna show frond multiplication inhibited at low tens of µg/L. The D1 protein structure in higher plants is essentially identical to that in algae, and resistance mutations (e.g., psbA Ser264→Gly in triazine-resistant weeds) confirm cross-taxa conservation of the binding site. While terrestrial plants are the intended targets of these herbicides, aquatic plants are affected via environmental exposure.
Diatoms and algae groups. Diatoms can be amongst the most sensitive taxa; Chaetoceros muelleri has a 72h reduced growth under 1.5 ug/l diuron exposure. There is clear PSII inhibition in cryptophytes( e.g., Rhodomonas salina; 72-h growth EC50 with 6 µg/L diuron). The structure of PSII is the same across rhodophytes and other macroalgae, except that the composition of other pigments can affect the scaling of repair and the sensitivity of repair.
Cyanobacteria. These prokaryotic phototrophs have PSII functionally equivalent to that in eukaryotes and are susceptible to PSII herbicides. Laboratory studies show inhibition of PSII activity and growth in species such as Nostoc, Aphanocapsa, and Aulosira (96-h atrazine EC₅₀ ~147 µg/L). Some cyanobacteria exhibit greater tolerance or can exploit ecological shifts (e.g., nitrogen fixation) to gain competitive advantage when co-occurring algae are suppressed, but direct effects occur at sufficiently high or prolonged exposures.
Other photosynthetic protists that contains PSII, Euglenophytes, dinoflagellates, and coral symbionts (Symbiodiniaceae) are also affected. For example, Symbiodinium spp. show significant declines in Fv/Fm at 1–3 µg/L diuron, contributing to coral bleaching events.
Sex and life stage
Sex is not a relevant domain of applicability for this AOP, as the key events are rooted in the universally conserved physiology of PSII and cellular energy metabolism.
All life stages that rely on functional photosynthesis are within the domain of applicability. Early developmental stages, such as germinating seeds, algal spores, or propagules of aquatic plants, may be particularly vulnerable due to their high energy demands and limited capacity for metabolic compensation (Amthor & Baldocchi, 2001).
Biological context:
The AOP is applicable under both laboratory and environmentally realistic exposure conditions. While higher doses are often used in controlled studies to establish mechanistic linkages, environmentally relevant, sublethal concentrations have been shown to impair PSII efficiency, photosynthesis, and growth in aquatic systems (Wilkinson et al., 2015; Hanson et al., 2023). Given the persistence and mobility of PSII inhibitors in surface and ground waters, chronic exposures in aquatic environments are particularly relevant.

Essentiality of the key events:
Evidence for essentiality in an AOP refers to demonstrating that if an upstream key event is prevented or reversed, the subsequent downstream events do not occur (or normal recovery). In AOP 567, the essentiality of events were determined based on exposure-recovery experiments, the inhibition-rescue experiments as well as the mechanistic studies of aquatic plants and algae. The essentiality of the MIE (Event 2307: Binding of plastoquinone B to the D1 protein) is considered high, since this is the well characterised target site of most PSII-inhibitor herbicides. A number of reports show that the herbicide can be artificially removed or that replacement of the PSII acceptors by oxidants with alternative electron acceptors (e.g., decyl-plastoquinone) will allow restoration of the activity of PSII and avoid downstream consequences on photosynthesis and subsequent growth. Similarly, KE1 (Event 1862: Decrease in PSII efficiency) is also considered high in essentiality. Inhibition of PSII activity directly results in reduced quantum yield and electron transport, and restoration of PSII activity has been consistently associated with recovery of photosynthetic performance. There is strong empirical evidence showing that PSII efficiency (e.g., Fv/Fm, ΦPSII) strongly correlates with primary productivity in photosynthetic organisms. And recovery study on seagrass after exoposure to diuron indicated the ΔF/Fm′ and growth rate returned over few weeks after removal to clean water. The KE2 (Event 1472: Decrease in photosynthesis) is assigned to high essentiality as well. Studies in both algae and aquatic plants have shown that when photosynthesis is suppressed, growth rapidly declines, and normal function resumes when photosynthetic activity is restored. In contrast, KE3 (Event 1545: Decrease in mitochondrial oxidative phosphorylation) is considered to have moderate essentiality. While evidence indicates that mitochondrial ATP production is reduced following photosynthetic inhibition due to limited carbohydrate substrate availability, the capacity for partial compensation through glycolysis or alternative pathways reduces the strength of causal inference. Finally, KE4 (Event 1472: Decrease in ATP production) also holds moderate essentiality. Growth inhibition is mechanistically connected to a lack of ATP. However, few direct rescue studies, using ATP precursors or supply of energy, provide uncertainty.

Weight of evidence:
1. Biological Plausibility
Biological plausibility means the known structural, or functional correlations between upstream key event and downstream key event in unperturbed biology or normal conditions (OECD, 2018). Such basic knowledge forms what can be used to extrapolate or make a hypothesis of the probable effects of a biological perturbation induced by a stressor.
The biological plausibility of KER3556 (Binding of plastoquinone B leads to Decrease in Photosystem II efficiency) is considered high. Under normal photosynthetic conditions, plastoquinone at the QB site of Photosystem II (PSII) accepts electrons from QA and enables the continuation of electron flow through the thylakoid membrane. Binding PSII-inhibitor to the QB site blocks this electron transfer, directly impairing photochemical efficiency (Battaglino, Grinzato and Pagliano, 2021). Such a structure-function relationship is known well within plant and algal systems and forms the basis MoA of many commercial herbicides.
The biological plausibility of KER2333 (Decrease in PSII efficiency leads to Decrease in Photosynthesis) has been rated high as well. The effectiveness of PSII determines the ability of the plant to utilize the light available to generate biochemical energy by the process of ATP and NADPH synthesis and subsequently carbon fixation. Decreased energy transmission causes a downstream decrease in CO2 assimilation, and hence this relationship is well supported by both mechanistic knowledge and experimentation.
The biological plausibility of KER3557 (Decrease in Photosynthesis leads to Decrease in Mitochondrial OXPHOS) is considered high. Mitochondrial respiration in photosynthetic organisms relies on photosynthetically produced oxygen-dependent oxidative phosphorylation with carbohydrates. In normal physiological states, the functions of chloroplast and mitochondria are in highly coordinated patterns. A drop in photosynthetic carbon fixation diminishes the availability of substrate to the mitochondrial respiration, therefore restricting the OXPHOS capability. The interdependence in this functional nature is clearly proven in plots and algae systems and this offers a good mechanism to this relationship.
The biological plausibility is also high in the case of KER3558 (Decrease in Mitochondrial OXPHOS leads to Decrease in ATP production). In eukaryotes mitochondrial oxidative phosphorylation is the primary route of cellular ATP production and any impairment of the electron transport chain or proton gradient will directly reduce the efficiency of ATP synthesis. The structural and functional reliance of generation of ATP on OXPHOS is evolutionarily preserved, and as a result this is an extremely probable causative relationship.
The biological plausibility of KER3559 (Decrease in ATP production leads to Decrease in Population growth rate) is similarly high. ATP at the cellular level is important in facilitating energy-demanding functions of DNA replication, protein synthesis and cell division all of which are preparatory to the expansion of the population. Photoautotrophic organisms suffer with ATP deficits maintained, which suppresses the cell proliferation and lowers biomass gain. Mathematical prediction of ATP limitation of cellular and population level growth has been borne out by numerous experiments making this KE relationship quite convincing.
2. Empirical Support
Empirical support is moderate to high.
According to OECD AOP guidance, the empirical support of a key event relationship (KER) is determined based on evidence to illustrate dose-response consistency (the upstream KE is impacted at a concentration or dose equal to or lower than that which impacts the downstream KE), temporal concordance (the upstream KE occurs before the downstream KE is observed) and incidence concordance (the upstream KE is observed in an equal or greater proportion of the test population compared to the downstream KE). For AOP 567, empirical support for the KERs ranges from moderate to high, with particularly strong evidence for the early, photochemical stages.
The empirical evidence in support of KER3556 (Binding of plastoquinone B results in Decrease in photosystem II efficiency) is high, as many experiments on photosystem II (PSII) inhibitors (including the herbicides diuron, atrazine, and etc.) show instantaneous, dose-dependent reductions in PSII efficiency when the QB-binding site is occupied by an inhibitor. For instance, in isolated pea thylakoid membranes, QB site herbicides with higher inferred QB affinity (diuron, terbuthylazine, metribuzin) inhibited PSII electron transfer and fluorescence-based PSII performance at substantially lower concentrations than lower-affinity inhibitors (e.g., bentazon, metobromuron). Reported I50​ values were around 7–8 × 10−8M for diuron and 1–2 × 10−7 M for terbuthylazine/metribuzin, derived from both DPIP photoreduction (PSII activity) and OJIP fluorescence (1–Vj, reflecting QA reduction and QB site interference). (Battaglino, Grinzato and Pagliano, 2021).
The empirical evidence in support of KER2333 (Decrease in PSII efficiency leads to Decrease in Photosynthesis) is high, as multiple studies demonstrate linear or proportional correlations between PSII inhibition (e.g., reduced Fv/Fm or ΔF/Fm′) and declines in net photosynthetic rate, CO2 fixation, or overall photosynthetic efficiency. Dose-dependent reductions in photosynthesis follow PSII blockage, with EC50 values often aligning closely with those for PSII efficiency (e.g., diuron causing ~50% Pn reduction at ~1 µM in algae; terbuthylazine EC50 ≈0.3 µM in sugar beet). Temporal evidence shows photosynthetic decline occurring shortly after PSII inhibition, typically within 2–4 hours, with chronic exposure amplifying effects through photodamage and ROS accumulation (Morin et al., 2018). In freshwater biofilms, diuron induced rapid photosynthesis inhibition (t1/2 for 50% inhibition ranging from <30 s at high doses to ~7 min at lower doses), directly linking PSII blockage to downstream photosynthetic output (Morin et al., 2018). This linkage holds robustly in microalgae (e.g., Chlorella, Scenedesmus), seagrasses, and higher plants via OJIP kinetics and gas exchange data.
The empirical evidence in support of KER3557 (Decrease in Photosynthesis leads to Decrease in Mitochondrial OXPHOS) is moderate, primarily inferred from aquatic models with limited direct data in terrestrial plants. Photosynthetic inhibition restricts carbohydrate substrate supply, reducing NADH/FADH2 availability for mitochondrial respiration and leading to decreased oxygen consumption rates (e.g., 30–50% reduction at 1 µM diuron in Chlamydomonas reinhardtii). Temporal patterns indicate mitochondrial effects follow photosynthetic decline, measurable within 6–12 hours and intensifying under chronic exposure (days–weeks) due to persistent energy deficits (Seloto et al., 2024). Bioenergetic principles support this cascade in algae, with analogous inferences for terrestrial species (e.g., Arabidopsis thaliana), though direct terrestrial measurements remain sparse.
The empirical evidence in support of KER3558 (Decrease in Mitochondrial OXPHOS leads to Decrease in ATP production) is moderate, based on studies showing direct proportionality between reduced OXPHOS and ATP depletion. Dose-response data indicate ATP levels decline with OXPHOS impairment (e.g., ~40% reduction at 1 µM diuron in Chlorella; EC50 ≈0.5 µM for diuron in algae), as diuron inhibits photochemical (but not oxidative) ATP synthesis, while related compounds affect both pathways (John, 1971). Temporal dynamics reveal ATP depletion following OXPHOS reduction within 12–24 hours in aquatic models, with sustained exposure causing severe cellular energy shortages. This linkage is conserved across mitochondrial bioenergetics in algae and inferred for terrestrial plants (e.g., Pisum sativum, Arabidopsis thaliana), though direct evidence in plants is limited (Seloto et al., 2024).
The empirical evidence in support of KER3559 (Decrease in ATP production leads to Decrease in Population growth rate) is high, as ATP depletion limits energy for cell division, growth, and reproduction, resulting in clear dose-dependent reductions in population growth rates across primary producers. Dose-response curves show consistent EC50 values for growth inhibition (e.g., diuron 50% inhibition in Chlorella vulgaris at ≈0.5 µM; terbuthylazine ≈0.4 µM in diatoms; diuron EC50 3.1–206 µg/L in marine microalgae like Tisochrysis lutea and Tetraselmis sp.) (Flores et al., 2024). Temporal evidence indicates growth declines lag ATP reduction, becoming significant after 24–48 hours in microalgae and weeks in terrestrial/macrophyte systems (e.g., reduced biomass, seed germination). Chronic exposures (weeks) severely restrict population expansion in aquatic primary producers (e.g., seagrasses, microalgae), with field-relevant diuron levels (e.g., 0.3 µg/L) causing sublethal PSII inhibition and growth suppression (Magnusson et al., 2008; Thomas et al., 2020).
Overall WoE Considerations
The AOP is biologically plausible and mechanistically conserved across primary producers. Dose-response and temporal concordance are strong for early KEs (MIE to photosynthesis) and moderate-to-strong for downstream linkages, supported by consistent patterns in dose- and time-resolved experiments (Morin et al., 2018; Battaglino et al., 2021). Evidence gaps remain for direct terrestrial plant data on mitochondrial/ATP KEs, warranting further targeted studies. This AOP supports predictive risk assessment for PSII herbicides in aquatic and terrestrial ecosystems.
Uncertainties, inconsistencies, and critical gaps
Overall, AOP 567 still constrains several uncertainties and knowledge gaps that need to be addressed to strengthen the reliability. First, for KER3557, the direct causal relationship between decreased photosynthesis (KE1472) and subsequent reduction in mitochondrial oxidative phosphorylation (OXPHOS; KE1545) remains not well-established. While it is logical that loss of chloroplast-derived ATP/NADPH due to PSII inhibition will lead to cellular energy deficits, empirical evidence for a direct impairment of mitochondrial function is limited. Studies on PSII-inhibiting herbicides (e.g., atrazine) have primarily documented chloroplast effects (reduced CO₂ fixation and chloroplast ATP synthesis) and oxidative stress in the chloroplast, with much less focus on mitochondria. Any mitochondrial impacts may occur only under prolonged or high exposures, if at all, introducing uncertainty in temporal and dose concordance for KER3557. In other words, mitochondrial dysfunction might lag behind the initial photosynthesis decline or require higher doses, rather than occurring in parallel at lower exposure levels. This gap in evidence leaves the Photosynthesis→OXPHOS linkage supported more by biological rationale than by consistent experimental data.. Additionally, Some studies on PSII inhibitors show no significant mitochondrial disruption, attributing growth declines solely to photosynthetic energy loss. For example, in certain algal species, ATP deficits are predominantly linked to chloroplastic ATP synthase inhibition rather than mitochondrial OXPHOS, creating inconsistencies with the proposed pathway. This may reflect species-specific differences or assay sensitivities, but it challenges the universality of the KER between photosynthesis decrease and mitochondrial OXPHOS impairment. Empirical data from population growth assays (e.g., in Lemna or Chlamydomonas) occasionally show non-monotonic responses, where low doses stimulate growth (hormesis) despite PSII efficiency drops, inconsistent with linear KER predictions. Such inconsistencies could arise from compensatory mechanisms like enhanced respiration, which are not fully accounted for in the AOP. The AOP is primarily applicable to photosynthetic eukaryotes (e.g., algae, aquatic plants), but gaps exist for non-photosynthetic taxa or prokaryotes, where plastoquinone analogs (e.g., ubiquinone in bacteria) might alter the MIE. Life stage-specific data are limited; juvenile stages may be more sensitive due to higher metabolic demands, but few studies address this. Sex applicability is generally not relevant for hermaphroditic or asexual species but requires exploration in dioecious plants. Important data gaps include the paucity of long-term studies linking the early key events (e.g., decreases in cellular ATP production) to the final adverse outcome (population growth decline) under realistic environmental conditions. Most evidence supporting this AOP comes from short-term laboratory exposures with constant conditions, whereas in nature, organisms experience fluctuating light, nutrient levels, and intermittent exposures. We lack chronic or multi-generation experiments that demonstrate a direct, quantitative progression from sustained ATP/OXPHOS deficits to measurable population-level effects (such as reduced reproduction or population growth rates) in photosynthetic organisms. Additionally, the AOP in its current form does not incorporate alternative or parallel pathways that could also lead to growth impairment. For instance, severe energy stress from PSII inhibition can trigger oxidative damage leading to cell death (e.g., via programmed cell death/apoptotic-like pathways in plants) or could impair other physiological functions like nutrient uptake and assimilation. These outcomes could contribute to growth and survival impacts independently of—or alongside—ATP shortage, but they are not accounted for in the linear sequence of key events. This represents a gap in the network completeness of the AOP. Addressing these uncertainties will require targeted research. Future studies should focus on experiments that probe the interaction between chloroplast and mitochondrial function under stress (to clarify the causality and timing in KER3557) and include a broader array of species (including different algal/plant taxa and life stages) to test the AOP’s generality. Conducting longer-duration exposures that monitor recovery or compounding effects over time would help establish whether short-term energy deficits indeed translate to long-term population declines. Moreover, incorporating emerging omics data is a promising avenue: transcriptomic and proteomic analyses under PSII-inhibitor exposure can reveal early biomarkers and compensatory changes (e.g., upregulation of respiratory genes or stress-response pathways), thereby refining our understanding of each key event and its quantitative relationship. Integrating such omics insights in future AOP updates could improve the weight of evidence for the KERs and support the development of predictive models for regulatory use.
Overall, these uncertainties, inconsistencies, and gaps highlight the need for caution when applying AOP 567 and point to specific areas (temporal concordance, dose-response shape, taxonomic scope, and additional pathways) where further research and data generation would greatly enhance the AOP’s robustness and utility in risk assessment.

Known modulating factors:
Modulating Factor (MF) | Influence or Outcome | KER(s) involved
Light intensity | High irradiance can amplify the impact of PSII inhibition by increasing excitation pressure and ROS formation; low light may partially buffer translation from PSII efficiency decline to measurable reductions in photosynthesis. | KER#3556; KER#2333
Temperature | Elevated temperatures can exacerbate PSII instability and D1 turnover, increasing sensitivity to Q_B inhibitors; low temperatures may slow metabolic propagation to mitochondrial processes. | KER#3556; KER#2333; KER#3557
Nutrient availability (N, Fe) | Nutrient limitation reduces baseline photosynthetic capacity and mitochondrial activity, potentially increasing susceptibility to energy limitation or masking proportional declines. | KER#2333; KER#3557; KER#3558
Species-specific photoprotective capacity (NPQ, cyclic electron flow) | Enhanced non-photochemical quenching or alternative electron sinks can mitigate the functional impact of PSII inhibition on net photosynthesis. | KER#3556; KER#2333
Carbohydrate reserves | High intracellular carbohydrate storage may buffer short-term reductions in photosynthesis, delaying downstream OXPHOS and ATP decline. | KER#3557; KER#3558
Mitochondrial respiratory flexibility | Alternative oxidase pathways or metabolic reprogramming may partially compensate for reduced substrate supply, moderating ATP decline. | KER#3557; KER#3558
Exposure duration | Short exposures may produce transient PSII inhibition without measurable population-level consequences; chronic exposure increases likelihood of ATP-mediated growth reduction. | KER#3556; KER#2333; KER#3557; KER#3558; KER#3559
Chemical potency and binding affinity at Q_B site | Higher affinity inhibitors produce PSII inhibition at lower concentrations, shifting the quantitative threshold for downstream effects. | KER#3556
Life stage metabolic demand | Rapidly growing or reproducing stages have higher ATP demand and may exhibit earlier population-level consequences following ATP depletion. | KER#3558; KER#3559
Environmental stress co-exposure (e.g., oxidative stressors) | Additional stressors that impair mitochondrial function can synergistically enhance ATP depletion and growth suppression. | KER#3557; KER#3558; KER#3559

Quantitative considerations:
The quantitative understanding of KER#3556 (Q_B binding → PSII efficiency) is considered low, because although target-site inhibition occurs at nanomolar concentrations (I₅₀ diuron ≈ 7–8 × 10⁻⁸ M in PSII assays; Battaglino et al., 2021), the quantitative relationship between fractional Q_B occupancy and functional decline in Fv/Fm has not been parameterised. The available data demonstrate high potency at the binding site, but there is no established response–response model linking molecular occupancy to photochemical efficiency reduction.
The quantitative understanding of KER#2333 (PSII efficiency → Photosynthesis) is considered high, because concordant EC₅₀ values have been reported between fluorescence-derived PSII endpoints and functional photosynthetic measures. In Rhodomonas salina, diuron produced an EC₅₀ of 1.71 µg/L for ΔF/Fm′ compared to 6.27 µg/L for growth (Thomas et al., 2020). Similarly, atrazine EC₅₀ values for fluorescence (232 µg/L) closely matched those for oxygen evolution (222 µg/L) (USEPA, n.d.). These datasets demonstrate strong quantitative alignment between reduced PSII efficiency and decreased photosynthetic performance, although compensatory non-photochemical quenching introduces variability across taxa.
The quantitative understanding of KER#3557 (Photosynthesis → Mitochondrial OXPHOS) is considered moderate, because limited simultaneous multi-endpoint studies are available. In Lemna minor, the effect dose rate for a 10% reduction in CO₂ uptake (EDR₁₀ = 2.8 mGy/h) was substantially lower than that for mitochondrial membrane potential (EDR₁₀ = 21.8 mGy/h) (Xie et al., 2019), indicating an approximate eightfold separation between upstream functional decline and downstream mitochondrial impairment. While this supports directional linkage, a fully parameterised quantitative response–response model has not yet been established.
The quantitative understanding of KER#3558 (Mitochondrial OXPHOS → ATP production) is considered moderate, because direct respiratory inhibition studies demonstrate clear concentration–response relationships. Rotenone inhibits Complex I with IC₅₀ values of approximately 5–20 nM and produces 40–80% ATP reduction, with nonlinear behaviour observed when OXPHOS inhibition exceeds 70–80% (Hatefi, 1985; Nicholls, 2004). However, within the context of AOP 567, the relevant mechanism is substrate-limited OXPHOS following reduced photosynthesis rather than direct electron transport inhibition, limiting direct quantitative extrapolation.
The quantitative understanding of KER#3559 (ATP production → Population growth rate) is considered moderate, because quantitative concordance between ATP depletion and growth inhibition has been demonstrated but not yet fully parameterised across the entire concentration range. In Chlamydomonas reinhardtii, the EC₅₀ for ATP reduction (0.16 µM) was lower than that for growth inhibition (0.41 µM), representing an approximately 2.6-fold separation (Nestler et al., 2012). Additionally, Bayesian modelling in Lemna minor provides a quantitative framework linking energetic impairment to demographic outcomes (Moe et al., 2021). Nevertheless, a fully integrated quantitative AOP model spanning all key events has not yet been developed.
Table 1. Summary of quantitative understanding for each KER in AOP 567
KER | KE Upstream → KE Downstream | Rating | Key Quantitative Data | Limiting Factor
3556 | QB binding → PSII efficiency | Low | I₅₀ diuron ≈ 7–8 × 10⁻⁸ M (PSII assays; Battaglino et al., 2021) | Fractional QB occupancy not coupled to Fv/Fm decline
2333 | PSII efficiency → Photosynthesis | High | EC₅₀ diuron: 1.71 µg/L (ΔF/Fm′) vs. 6.27 µg/L (growth) in Rhodomonas salina (Thomas et al., 2020); atrazine EC₅₀ fluorescence 232 µg/L ≈ O₂ evolution 222 µg/L (USEPA, n.d.) | Compensatory NPQ varies across taxa
3557 | Photosynthesis → Mitochondrial OXPHOS | Moderate | Lemna minor: EDR₁₀ CO₂ uptake = 2.8 mGy/h vs. EDR₁₀ MMP = 21.8 mGy/h (Xie et al., 2019) | Limited simultaneous multi-endpoint studies under PSII herbicide exposure
3558 | Mitochondrial OXPHOS → ATP production | Moderate | Rotenone IC₅₀ Complex I ≈ 5–20 nM → 40–80% ATP reduction; nonlinear at >70–80% OXPHOS inhibition (Hatefi, 1985; Nicholls, 2004) | AOP-relevant mechanism is substrate-limited OXPHOS, not direct ETC inhibition
3559 | ATP production → Population growth rate | Moderate | EC₅₀ ATP = 0.16 µM vs. EC₅₀ growth = 0.41 µM (~2.6-fold ratio) in C. reinhardtii (Nestler et al., 2012); Bayesian model for Lemna minor (Moe et al., 2021) | No fully parameterised qAOP model across the full concentration range

Potential applications:
This AOP provides a mechanistically anchored framework linking PSII-targeting stressors to ecologically relevant growth outcomes and is particularly suitable for application in environmental hazard assessment of PSII-inhibiting herbicides and related compounds. Structural and functional evidence demonstrating Q_B site inhibition and suppression of PSII electron transport (Broser et al., 2011; Battaglino et al., 2021) supports its relevance for identifying chemicals acting through this conserved molecular target.
For regulatory applications, AOP 567 can inform mode-of-action classification, weight-of-evidence evaluations, and ecological risk assessment of plant protection products and other PSII-active chemicals. The mechanistic continuity from PSII inhibition to growth impairment aligns with population-level risk frameworks linking individual performance to population growth rate (Forbes and Calow, 2002; Kramer et al., 2011). The pathway may also support mixture risk assessment where multiple stressors converge on photosynthetic or energetic processes.
Limitations include environmental modulating factors such as light intensity and species-specific photoprotective mechanisms (e.g., NPQ), which may influence translation from PSII impairment to functional photosynthetic decline (Maxwell and Johnson, 2000). Additionally, while quantitative anchors exist for individual KERs, a fully parameterised qAOP model spanning the entire cascade has not yet been developed.

References:
Alfonso, M., Pueyo, J.J., Gaddour, K., Etienne, A.-L., Kirilovsky, D., & Picorel, R. (1996). Induced new mutation of D1 serine-268 in soybean photosynthetic cell cultures produced atrazine resistance, increased stability of S₂QB⁻ and S₃QB⁻ states, and increased sensitivity to light stress. Plant Physiology, 112(4), 1499–1508.
Battaglino, B., Grinzato, A., & Pagliano, C. (2021). Binding properties of photosynthetic herbicides with the QB site of the D1 protein in plant Photosystem II: A combined functional and molecular docking study. Plants, 10(8), 1501.
Broser, M., Glöckner, C., Gabdulkhakov, A., Guskov, A., Buchta, J., Kern, J., Müh, F., Dau, H., Saenger, W., & Zouni, A. (2011). Structural basis of cyanobacterial photosystem II inhibition by the herbicide terbutryn. Journal of Biological Chemistry, 286(18), 15964–15972.
Chance, B., & Williams, G.R. (1955). Respiratory enzymes in oxidative phosphorylation. I. Kinetics of oxygen utilization. Journal of Biological Chemistry, 217, 383–393.
Chaube, R., et al. (2012). AMP-activated protein kinase and energy balance in fish. General and Comparative Endocrinology, 176, 366–374.
Delieu, T., & Walker, D.A. (1981). Polarographic measurement of photosynthetic oxygen evolution by leaf discs. New Phytologist, 89(2), 165–178.
Ermakova-Gerdes, S., & Vermaas, W. (1998). Mobility of the primary electron-accepting plastoquinone QA of Photosystem II in a Synechocystis sp. PCC 6803 strain carrying mutations in the D2 protein. Biochemistry, 37(17), 5918–5924.
Forbes, V.E., & Calow, P. (2002). Population growth rate as a basis for ecological risk assessment of toxic chemicals. Philosophical Transactions of the Royal Society B, 357, 1299–1306.
Gilbin, R., et al. (2008). Effects of chronic gamma irradiation on Daphnia magna. Journal of Environmental Radioactivity, 99, 134–145.
Graymore, M., Stagnitti, F., & Allinson, G. (2001). Impacts of atrazine in aquatic ecosystems. Environment International, 26(7–8), 483–495.
Hardie, D.G. (2011). AMP-activated protein kinase: An energy sensor that regulates all aspects of cell function. Genes & Development, 25(18), 1895–1908.
Hatefi, Y. (1985). The mitochondrial electron transport and oxidative phosphorylation system. Annual Review of Biochemistry, 54, 1015–1069.
Heckmann, L.H., et al. (2008). Reproduction recovery of Daphnia magna after chronic exposure to ibuprofen. Ecotoxicology, 17(3), 175–182.
Igamberdiev, A.U. (2023). Mitochondria in photosynthetic cells: Coordinating redox and energy metabolism. Plant Physiology, 191(4), 2104–2120.
Jones, R.J., Muller, J., Haynes, D., & Schreiber, U. (2003). Effects of herbicides diuron and atrazine on corals of the Great Barrier Reef, Australia. Marine Ecology Progress Series, 251, 153–167.
Jose, C., Bellance, N., & Rossignol, R. (2011). Choosing between glycolysis and oxidative phosphorylation: a tumor's dilemma? Biochimica et Biophysica Acta, 1807(6), 552–561.
Kortenkamp, A., Backhaus, T., & Faust, M. (2009). State of the Art Report on Mixture Toxicity. Report to the European Commission, Directorate General for the Environment.
Kramer, V.J., Etterson, M.A., Hecker, M., Murphy, C.A., Roesijadi, G., Spade, D.J., Spromberg, J.A., Wang, M., & Ankley, G.T. (2011). Adverse outcome pathways and ecological risk assessment: Bridging to population-level effects. Environmental Toxicology and Chemistry, 30(1), 64–76.
Kuruvilla, S., et al. (2003). Mechanistic and toxicokinetic data reduce uncertainty in the extrapolation of in vitro toxicity data. Toxicological Sciences, 76(1), 138–152.
Lambreva, M.D., et al. (2014). Structure/function/dynamics of Photosystem II plastoquinone binding sites. Current Protein & Peptide Science, 15(4), 332–345.
Macinnis-Ng, C.M.O., & Ralph, P.J. (2003). Short-term response and recovery of the seagrass Zostera capricorni to the herbicide diuron. Marine Environmental Research, 55(2), 153–166.
Maxwell, K., & Johnson, G.N. (2000). Chlorophyll fluorescence — a practical guide. Journal of Experimental Botany, 51(345), 659–668.
Milligan, A.J., Halsey, K.H., & Behrenfeld, M.J. (2015). Advancing interpretations of ¹⁴C-uptake measurements in the context of phytoplankton physiology and ecology. Journal of Plankton Research, 37(4), 692–698.
Mitchell, P. (1961). Coupling of phosphorylation to electron and hydrogen transfer by a chemiosmotic type of mechanism. Nature, 191, 144–148.
Moe, S.J., et al. (2021). Quantification of an adverse outcome pathway network by Bayesian regression and Bayesian network modeling. Integrated Environmental Assessment and Management, 17, 147–164.
Nestler, H., Groh, K.J., Schönenberger, R., Behra, R., Schirmer, K., Eggen, R.I.L., & Suter, M.J.F. (2012). Multiple-endpoint assay provides a detailed mechanistic view of responses to herbicide exposure in Chlamydomonas reinhardtii. Aquatic Toxicology, 110–111, 214–224.
Nicholls, D.G. (2004). Mitochondrial membrane potential and aging. Aging Cell, 3(1), 35–40.
Nicholls, D.G., & Ferguson, S.J. (2013). Bioenergetics 4. Academic Press.
Nieminen, A.L., Saylor, A.K., Tesfai, S.A., Herman, B., & Lemasters, J.J. (1994). Contribution of the mitochondrial permeability transition to lethal injury after exposure of hepatocytes to t-butylhydroperoxide. Biochemical Journal, 307, 99–106.
Noctor, G., De Paepe, R., & Foyer, C.H. (2007). Mitochondrial redox biology and homeostasis in plants. Trends in Plant Science, 12(3), 125–134.
Noguchi, K., & Yoshida, K. (2008). Interaction between photosynthesis and respiration in illuminated leaves. Mitochondrion, 8(1), 87–99.
OECD (2013). Guidance Document on Developing and Assessing Adverse Outcome Pathways. OECD Series on Testing and Assessment, No. 184. OECD Publishing, Paris.
OECD (2014). Guidance on Grouping of Chemicals, Second Edition. OECD Series on Testing and Assessment, No. 194. OECD Publishing, Paris.
OECD (2022). Uncoupling of Oxidative Phosphorylation Leading to Growth Inhibition via Decreased Cell Proliferation. OECD Series on Adverse Outcome Pathways. OECD Publishing, Paris.
Oettmeier, W. (1999). Herbicide resistance and supersensitivity in photosystem II. Cellular and Molecular Life Sciences, 55(10), 1255–1277.
Ohad, N., & Hirschberg, J. (1992). Mutations in the D1 subunit of Photosystem II distinguish between quinone and herbicide binding sites. Plant Cell, 4(3), 273–282.
Padmasree, K., Padmavathi, L., & Raghavendra, A.S. (2001). Essentiality of mitochondrial oxidative metabolism for photosynthetic performance in plant cells. Plant Physiology, 125(2), 617–626.
Parisot, F., Bourdineaud, J.P., Plaire, D., Adam-Guillermin, C., & Alonzo, F. (2015). DNA alterations and effects on growth and reproduction in Daphnia magna during chronic exposure to gamma radiation over three successive generations. Aquatic Toxicology, 163, 27–36.
Raghavendra, A.S. (1994). Interdependence of photosynthesis and respiration in plant cells. Photosynthesis Research, 38, 3–14.
Raghavendra, A.S., & Padmasree, K. (2003). Beneficial interactions of mitochondrial metabolism with photosynthetic carbon assimilation. Trends in Plant Science, 8(11), 546–553.
Song, Y., et al. (2020). Integrative assessment of low-dose gamma radiation effects on Daphnia magna reproduction: Toxicity pathway assembly and AOP development. Science of the Total Environment, 705, 135912.
Sundby, C., Chow, W.S., & Anderson, J.M. (1993). Effects on Photosystem II function, photoinhibition, and herbicide binding caused by mutation of the D1 protein. Photosynthesis Research, 36(2), 123–135.
Thomas, M.C., et al. (2020). Toxicity of ten herbicides to the tropical marine microalgae Rhodomonas salina. Scientific Reports, 10, Article 7521.
Tischer, W., & Strotmann, H. (1977). Relationship between inhibitor binding by chloroplasts and inhibition of photosynthetic electron transport. Biochimica et Biophysica Acta (Bioenergetics), 460(1), 113–125.
U.S. Environmental Protection Agency (EPA) (n.d.). Ambient Aquatic Life Water Quality Criteria for Atrazine. US EPA.
Vermaas, W.F., Renger, G., & Arntzen, C.J. (1984). Herbicide/quinone binding interactions in photosystem II. Zeitschrift für Naturforschung C, 39(5), 368–373.
Wallace, D.C. (1999). Mitochondrial diseases in man and mouse. Science, 283(5407), 1482–1488.
Wilkinson, A.D., Collier, C.J., Flores, F., & Ralph, P.J. (2015). Assessing the toxicity of herbicides to tropical seagrasses using chlorophyll fluorescence. Marine Pollution Bulletin, 95(2), 449–455.
Xie, L., Solhaug, K.A., Song, Y., Brede, D.A., Lind, O.C., Salbu, B., & Tollefsen, K.E. (2019). Modes of action and adverse effects of gamma radiation in an aquatic macrophyte Lemna minor. Science of the Total Environment, 680, 23–34.